Risk-Related Genes and Associated Signaling Pathways of Gastrointestinal Stromal Tumors
Risk-Related Genes and Associated Signaling Pathways of Gastrointestinal Stromal Tumors. Fulai Gao, et al. Int J Gen Med. 2022;15:3839-3849. PMC9005359, F5

Cell senescence signaling pathway. The CDK1 gene cluster (in red) participates in the cell senescence-signaling pathway, which interacts with both the PI3K signaling pathway and the cell cycle.

Possible Homo sapiens genes, matched automatically to the figure's text: TRPV4, HLA-G, ATM, ATR, PSS, HIPK2, GATA4, MRC2, PPIA
